Reaction catalysed:
- a medium-chain fatty acyl-CoA + H2O = a medium-chain fatty acid + CoA + H(+)
Rhea reactions: a medium-chain fatty acyl-CoA + H2O = a medium-chain fatty acid + CoA + H(+) (RHEA:68184)

This is EC 3.1.2.19, ADP-dependent medium-chain-acyl-CoA hydrolase.
Class: Hydrolases (EC 3.-.-.-) > Acting on ester bonds (EC 3.1.-.-) > Thiolester hydrolases (EC 3.1.2.-)
Comments:
- Requires ADP; inhibited by NADH.
- Maximum activity is shown with nonanoyl-CoA.
